Hexokinase-2 (Probable hexokinase-like 2 protein, At4g37840, UniProt Q9T071)

Organism: Arabidopsis thaliana
EC: 2.7.1.1

Reactions catalysed:
D-Glucose + Adenosine triphosphate => Glucose 6-phosphate + Adenosine diphosphate
α-D-Glucose + Adenosine triphosphate => Glucose 6-phosphate + Adenosine diphosphate
Adenosine triphosphate + β-D-Glucose => Adenosine diphosphate + β-D-Glucose 6-phosphate